MNXR172039: reaction in the MetaNetX namespace

Reaction: 2 alpha-D-glucose 6-phosphate (MNXM1105855) + ATP (MNXM3) = alpha,alpha-trehalose (MNXM1364185) + ADP (MNXM40333)
Not balanced or not checked.

The same reaction in each source database:
- SABIO-RK 14134: 2 alpha-D-Glucose 6-phosphate + ATP = ADP + alpha,alpha-Trehalose
